Data on one enzyme class from the literature (BRENDA) (part 4 of 4)
Reaction: GDP-beta-L-fucose + beta-D-galactosyl-(1->3)-N-acetyl-D-glucosaminyl-R = GDP + beta-D-galactosyl-(1->3)-[alpha-L-fucosyl-(1->4)]-N-acetyl-beta-D-glucosaminyl-R

Mollicone, R.; Moore, S.E.; Bovin, N.; Garcia-Rosasco, M.; Candelier, J.J.; Martinez-Duncker, I.; Oriol, R. Activity, splice variants, conserved peptide motifs, and phylogeny of two new alpha1,3-fucosyltransferase families (FUT10 and FUT11) (2009), J. Biol. Chem., 284, 4723-4738.
Organisms: Homo sapiens
Substrates and products: GlcNAcbeta(1-2)Manalpha(1-6)[GlcNAcbeta(1-2)Manalpha(1-3)]Manbeta(1-4)GlcNAcbeta(1-4)GlcNAcbeta(1-)(CH2)3-NHCO-(CH2)5-NH-biotin + GDP-L-fucose -> GlcNAcbeta(1-2)Manalpha(1-6)[GlcNAcbeta(1-2)Manalpha(1-3)]Manbeta(1-4)GlcNAcbeta(1-4)[Fucalpha(1-3)]GlcNAcbeta(1-)(CH2)3-NHCO-(CH2)5-NH-biotin + GDP; GlcNAcbeta(1-2)Manalpha(1-6)[GlcNAcbeta(1-2)Manalpha(1-3)]Manbeta(1-4)GlcNAcbeta(1-4)GlcNAcbeta(1-)(CH2)3-NHCO-(CH2)5-NH-biotin + GDP-L-fucose -> GlcNAcbeta(1-2)Manalpha(1-6)[GlcNAcbeta(1-2)Manalpha(1-3)]Manbeta(1-4)GlcNAcbeta(1-4)[Fucalpha(1-3)]GlcNAcbeta(1-)(CH2)3-NHCO-(CH2)5-NH-biotin + GDP (FUT10 activity toward the acceptor 0989-BM is increased by about 50% compared with those observed using BGA-biotin); GlcNAcbeta(1-2)Manalpha(1-6)[GlcNAcbeta(1-2)Manalpha(1-3)]Manbeta(1-4)GlcNAcbeta(1-4)GlcNAcbeta(1-)AspNHCO-biotin + GDP-L-fucose -> GlcNAcbeta(1-2)Manalpha(1-6)[GlcNAcbeta(1-2)Manalpha(1-3)]Manbeta(1-4)GlcNAcbeta(1-4)[Fucalpha(1-3)]GlcNAcbeta(1-)AspNHCO-biotin + GDP
Metals and ions: FUT10 functions well without MnCl2; FUT11 functions well without MnCl2
KM: 0.013 mM for GDP-L-fucose (FUT10-391); 0.015 mM for GDP-L-fucose (FUT10-479); 0.15 mM for GlcNAcbeta(1-2)Manalpha(1-6)[GlcNAcbeta(1-2)Manalpha(1-3)]Manbeta(1-4)GlcNAcbeta(1-4)GlcNAcbeta(1-)AspNHCO-biotin (FUT10-479); 0.154 mM for GlcNAcbeta(1-2)Manalpha(1-6)[GlcNAcbeta(1-2)Manalpha(1-3)]Manbeta(1-4)GlcNAcbeta(1-4)GlcNAcbeta(1-)AspNHCO-biotin (FUT10-391)
Localisation: endoplasmic reticulum (FUT10-419 and FUT10-479, FUT10-479 has the same trans-membrane domain and NH2-terminal endoplasmic reticulum membrane retention signal found in the FUT10-419 splice variant plus a new endoplasmic reticulum membrane retention signal in the COOH terminus); endoplasmic reticulum (FUT11-476 has no endoplasmic reticulum membrane retention signal, but the FUT11-492 variant has a KKXX-like motif in its COOH terminus that can retain it in the endoplasmic reticulum); Golgi apparatus (FUT10-391 is a soluble protein without a transmembrane domain or endoplasmic reticulum retention signal that transiently localizes to the Golgi and then is routed to the lysosome); membrane (FUT10-419 and FUT10-479 have a type II trans-membrane topology. FUT10-479 has, in addition, a COOH-endoplasmic reticulum membrane retention signal)
Source tissue: brain (FUT10-479, adult tissue with low level); colon (adult tissue with high level); embryo (FUT10-391 and FUT10-419); gall bladder (adult tissue with high level); ileum (adult tissue with weak level); jejunum (adult tissue with high level); kidney (fetal tissue with weak level, adult tissue with moderate level); liver (fetal tissue, intensity similar to in the embryos); lung (fetal and adult tissue with weak level); adult spleen, heart, muscle, liver, and pancreas do not express any of the FUT10 transcripts; muscle (fetal tissue with weak level); placenta (adult tissue with weak level); rectum (adult tissue with high level); skin (fetal tissue, intensity similar to in the embryos); small intestine (fetal tissue, intensity similar to in the embryos); stomach (adult tissue with high level); uterus (adult tissue with moderate level)
Cloning: transient expression of cDNA splice variants FUT10-391, FUT10-419, and FUT10-479, and GFP-tagged-FUT10 cDNA constructs from vector PCR3.1 in COS-7 Cells; transient expression of cDNA splice variants FUT11-476 and FUT11-492 from vector PCR3.1 in COS-7 Cells

Barthel, S.; Wiese, G.; Cho, J.; Opperman, M.; Hays, D.; Siddiqui, J.; Pienta, K.; Furie, B.; Dimitroff, C. Alpha 1,3 fucosyltransferases are master regulators of prostate cancer cell trafficking (2009), Proc. Natl. Acad. Sci. USA, 106, 19491-19496.
Organisms: Homo sapiens
Function: physiological function (alpha-1,3 fucosyltransferases can enhance metastatic efficiency of prostate cancer by triggering an endothelial selectin-dependent trafficking mechanism. Upregulated FT3, FT6, or FT7 expression induces robust prostate cancer PC-3 cell adhesion to bone marrow endothelium and to inflamed postcapillary venules in an endothelial selectin-dependent manner. FT3, FT6, and FT7 induce sialyl Lewis X expression on metastatic prostate cancer PC-3 cells. Elevated FT7 expression promotes PC-3 cell trafficking to and retention in bone marrow through an endothelial selectin dependent event)
Expression: down-regulated (FT4 expression is 3- to 15fold lower in metastatic specimens); up-regulated (FT3, FT6, and FT7 are markedly elevated in bone- and liver-metastatic prostate cancer and dictate synthesis of sialyl Lewis X and endothelial selectin ligands on metastatic prostate cancer cells)
Source tissue: PC-3 cell (FT3, FT6, and FT7); prostate (FT4 and FT9)

Guo, Q.; Guo, B.; Wang, Y.; Wu, J.; Jiang, W.; Zhao, S.; Qiao, S.; Wu, Y. Functional analysis of alpha1,3/4-fucosyltransferase VI in human hepatocellular carcinoma cells (2012), Biochem. Biophys. Res. Commun., 417, 311-317.
Organisms: Homo sapiens
Function: physiological function (the enzyme plays an important role in hepatocellular carcinoma growth by regulating the PI3K/Akt signaling pathway. Elevating enzyme expression markedly induces intracellular Akt phosphorylation, and suppresses the expression of the cyclin-dependent kinases inhibitor p21. Enzyme overexpression of enhances S-phase cell population, promotes cell growth and colony formation ability)
Expression: up-regulated (the enzyme is upregulated 3fold in hepatocellular carcinoma cells)
Source tissue: hepatocellular carcinoma cell; SK-HEP-1 cell; SMMC-7721 cell

Wang, H.; Morales-Levy, M.; Rose, J.; Mackey, L.C.; Bodary, P.; Eitzman, D.; Homeister, J.W. alpha(1,3)-Fucosyltransferases FUT4 and FUT7 control murine susceptibility to thrombosis (2013), Am. J. Pathol., 182, 2082-2093.
Organisms: Mus musculus
Function: malfunction (mice lacking both isoforms FUT4 and FUT7 have a shorter time to occlusive thrombus formation in the injured carotid artery and a higher mortality due to collagen/epinephrine-induced pulmonary thromboemboli. FUT4-, but not FUT7, -deficient mice have increased pulmonary thromboembolism-induced mortality and decreased thromboemboli dissolution in vivo); metabolism (isoforms FUT4 and FUT7 are required for the synthesis of functional selectin-type leukocyte adhesion molecule ligands); physiological function (isoform FUT4 and FUT7 activity regulates thrombosis in a P-selectine and P-selectin glycoprotein ligand-1-independent manner. Isoform FUT4 activity is important for thrombolysis)
Source tissue: blood

Seelhorst, K.; Piernitzki, T.; Lunau, N.; Meier, C.; Hahn, U. Synthesis and analysis of potential alpha1,3-fucosyltransferase inhibitors (2014), Bioorg. Med. Chem., 22, 6430-6437.
Organisms: Helicobacter pylori, Homo sapiens
Inhibitors (-): ADP (about 30% inhibition at 0.4 mM) [Helicobacter pylori]; dGDP (about 40% inhibition at 0.4 mM) [Helicobacter pylori]; dGDP (about 76% inhibition at 0.4 mM) [Homo sapiens]; GDP (about 78% inhibition at 0.4 mM) [Helicobacter pylori]; GDP (about 80% inhibition at 0.4 mM) [Homo sapiens]; GDP-6-amino-beta-L-fucose (about 45% inhibition at 1 mM) [Helicobacter pylori]; GDP-6-amino-beta-L-fucose (78% inhibition at 0.4 mM) [Homo sapiens]; GTP (about 70% inhibition at 0.4 mM) [Helicobacter pylori]; GTP (about 80% inhibition at 0.4 mM) [Homo sapiens]; IDP (about 60% inhibition at 0.4 mM) [Helicobacter pylori]; IDP (about 30% inhibition at 0.4 mM) [Homo sapiens]; L-fucose (about 20% inhibition at 0.4 mM) [Helicobacter pylori]; not inhibited by GMP [Helicobacter pylori]; not inhibited by L-fucose, GMP and ADP [Homo sapiens]; [1-(beta-D-fucopyranosyl)-1H-1,2,3-triazole-4-yl]methylguanosine diphosphate (about 70% inhibition at 0.4 mM) [Homo sapiens]; [1-(beta-D-fucopyranosyl)-1H-1,2,3-triazole-4-yl]methylguanosinediphosphate (about 74% inhibition at 0.4 mM) [Helicobacter pylori]; [1-(beta-D-galactopyranosyl)-1H-1,2,3-triazole-4-yl] methylguanosine diphosphate (about 76% inhibition at 0.4 mM) [Helicobacter pylori]; [1-(beta-D-galactopyranosyl)-1H-1,2,3-triazole-4-yl] methylguanosine diphosphate (about 73% inhibition at 0.4 mM) [Homo sapiens]; [1-(beta-D-lactosyl)-1H-1,2,3-triazole-4-yl]methylguanosine diphosphate (about 60% inhibition at 0.4 mM) [Helicobacter pylori]; [1-(beta-D-lactosyl)-1H-1,2,3-triazole-4-yl]methylguanosine diphosphate (about 45% inhibition at 0.4 mM) [Homo sapiens]; [1-(beta-L-fucopyranosyl)-1H-1,2,3-triazole-4-yl]methylguanosine diphosphate (about 58% inhibition at 0.4 mM) [Helicobacter pylori]; [1-(beta-L-fucopyranosyl)-1H-1,2,3-triazole-4-yl]methylguanosine diphosphate (about 60% inhibition at 0.4 mM) [Homo sapiens]
Ki: 0.0503 mM for dGDP (at pH 4.5 and 37°C) [Homo sapiens]; 0.0779 mM for GDP (at pH 4.5 and 37°C) [Homo sapiens]; 0.0807 mM for GTP (at pH 4.5 and 37°C) [Homo sapiens]; 0.102 mM for GDP-6-amino-beta-L-fucose (at pH 4.5 and 37°C) [Homo sapiens]; 0.137 mM for [1-(beta-L-fucopyranosyl)-1H-1,2,3-triazole-4-yl]methylguanosine diphosphate (at pH 4.5 and 37°C) [Homo sapiens]; 0.186 mM for [1-(beta-D-galactopyranosyl)-1H-1,2,3-triazole-4-yl] methylguanosine diphosphate (at pH 4.5 and 37°C) [Homo sapiens]; 0.19 mM for [1-(beta-D-fucopyranosyl)-1H-1,2,3-triazole-4-yl]methylguanosine diphosphate (at pH 4.5 and 37°C) [Homo sapiens]
IC50: 0.049 mM for dGDP (at pH 4.5 and 37°C) [Homo sapiens]; 0.059 mM for GDP (at pH 4.5 and 37°C) [Homo sapiens]; 0.094 mM for GTP (at pH 4.5 and 37°C) [Homo sapiens]; 0.104 mM for GDP-6-amino-beta-L-fucose (at pH 4.5 and 37°C) [Homo sapiens]; 0.134 mM for [1-(beta-D-fucopyranosyl)-1H-1,2,3-triazole-4-yl]methylguanosine diphosphate (at pH 4.5 and 37°C) [Homo sapiens]; 0.139 mM for [1-(beta-L-fucopyranosyl)-1H-1,2,3-triazole-4-yl]methylguanosine diphosphate (at pH 4.5 and 37°C) [Homo sapiens]; 0.247 mM for [1-(beta-D-galactopyranosyl)-1H-1,2,3-triazole-4-yl] methylguanosine diphosphate (at pH 4.5 and 37°C) [Homo sapiens]

Lunau, N.; Seelhorst, K.; Kahl, S.; Tscherch, K.; Stacke, C.; Rohn, S.; Thiem, J.; Hahn, U.; Meier, C. Fluorescently labeled substrates for monitoring alpha1,3-fucosyltransferase IX activity (2013), Chemistry, 19, 17379-17390.
Organisms: Helicobacter pylori, Homo sapiens
Substrates and products: GDP-beta-L-fucose labelled with ATTO 550 + N-acetyllactosamine labelled with ATTO 647N -> ? [Homo sapiens, Helicobacter pylori]
Localisation: Golgi apparatus [Homo sapiens]

Wan, X.; Sato, H.; Miyaji, H.; McDaniel, J.M.; Wang, Y.; Kaneko, E.; Gibson, B.; Mehta-DSouza, P.; Chen, Y.; Dozmorov, M.; Miller, L.P.; Goodman, J.; Sun, Z.; Xia, L. Fucosyltransferase VII improves the function of selectin ligands on cord blood hematopoietic stem cells (2013), Glycobiology, 23, 1184-1191.
Organisms: Mus musculus
Natural substrates and products: GDP-beta-L-fucose + beta-D-galactosyl-(1->3)-N-acetyl-D-glucosaminyl-R -> GDP + beta-D-galactosyl-(1->3)-[alpha-L-fucosyl-(1->4)]-N-acetyl-beta-D-glucosaminyl-R
Substrates and products: isoform FUT7 is able to synthesize both di- and tri-fucosylated structures from monofucosylated precursors but preferentially fucosylates the distal N-acetylglucosamine within a polylactosamine chain
Function: physiological function (the enzyme improves the function of selectin ligands on cord blood hematopoietic stem cells)
Source tissue: culture condition:CD34+ cell; hematopoietic cell; hematopoietic stem cell; umbilical cord blood cell

Brazil, J.C.; Liu, R.; Sumagin, R.; Kolegraff, K.N.; Nusrat, A.; Cummings, R.D.; Parkos, C.A.; Louis, N.A. alpha3/4 Fucosyltransferase 3-dependent synthesis of Sialyl Lewis A on CD44 variant containing exon 6 mediates polymorphonuclear leukocyte detachment from intestinal epithelium during transepithelial migration (2013), J. Immunol., 191, 4804-4817.
Organisms: Homo sapiens
Natural substrates and products: GDP-beta-L-fucose + beta-D-galactosyl-(1->3)-N-acetyl-D-glucosaminyl-R -> GDP + beta-D-galactosyl-(1->3)-[alpha-L-fucosyl-(1->4)]-N-acetyl-beta-D-glucosaminyl-R (isoform Fut3 predominantly exhibits alpha1-4 fucosyltransferase activity)
Function: metabolism (isoform Fut3 expression drives sialyl Lewis A synthesis in V6 variant of CD44-expressing cells)
Source tissue: Caco-2 cell; HT-29 cell; intestinal epithelial cell; SKCO-15 cell; T-84 cell

Saeki, K.; Satoh, T.; Yokozeki, H. alpha(1,3) fucosyltransferases IV and VII are essential for the initial recruitment of basophils in chronic allergic inflammation (2013), J. Invest. Dermatol., 133, 2161-2169.
Organisms: Mus musculus
Function: physiological function (alpha(1,3) fucosyltransferases IV and VII are essential for the initial recruitment of basophils in chronic allergic inflammation)
Source tissue: skin

Huang, V.W.; Lee, C.L.; Lee, Y.L.; Lam, K.K.; Ko, J.K.; Yeung, W.S.; Ho, P.C.; Chiu, P.C. Sperm fucosyltransferase-5 mediates spermatozoa-oviductal epithelial cell interaction to protect human spermatozoa from oxidative damage (2015), Mol. Hum. Reprod., 21, 516-526.
Organisms: Homo sapiens
Natural substrates and products: GDP-beta-L-fucose + asialofetuin -> GDP + ?
Function: malfunction (sperm isoform FUT5 pretreatment or blocking suppresses the protective effect of OE-E6/E7 membrane proteins on sperm motility); physiological function (sperm isoform FUT5 binds to human oviductal epithelial cells)
Localisation: membrane
Source tissue: spermatozoon
Purification: Mono Q column chromatography and Sephadex G-25 gel filtration

BRENDA reference 756431
Organisms: Helicobacter pylori
Substrates and products: GDP-L-fucose + lacto-N-neotetraose -> GDP + ?
Cloning: expression in Escherichia coli
Application: synthesis (alpha1-3/4-fucosyltransferase is expressed in Escherichia coli at a level of 30 mg/l culture and used as a diverse catalyst in a one-pot multienzyme system for high-yield production of L-fucose-containing carbohydrates including Lewis antigens such as Lewis a, b, x, O-sulfated Lewis x, and sialyl Lewis x as well as human milk fucosides such as 3-fucosyllactose, lacto-N-fucopentaose III, lacto-N-difuco-hexaose II and III. While difucosylation of tetrasaccharides is readily achieved using an excess amount of donor, synthesis of lacto-N-fucopentaose III is achieved by alpha1-3/4-fucosyltransferase-catalyzed selective fucosylation of the N-acetyllactoamine component in lacto-N-neotetraose)

Okada, T.; Ihara, H.; Ito, R.; Ikeda, Y. Molecular cloning and functional expression of Lewis type alpha1,3/alpha1,4-fucosyltransferase cDNAs from Mangifera indica L. (2017), Phytochemistry, 144, 98-105 .
Organisms: Mangifera indica
Substrates and products: GDP-fucose + 2-aminopyridino-lacto-N-tetraose -> GDP + 2-aminopyridino-lacto-N-fucopentaose II; no substrate: 2-aminopyridino-lacto-N-neotetraose
Subunits: x * 45731, calculated from sequence; x * 46105, calculated from sequence
Cloning: expression in COS-1 cell

Enzyme: EC 2.4.1.65: 3-galactosyl-N-acetylglucosaminide 4-alpha-L-fucosyltransferase.
Mollicone 2009, Protein: POFUT4 (Q495W5), POFUT3 (Q6P4F1)
Mollicone 2009, Names used: alpha1,3-fucosyltransferase; FUT10; FUT11
Barthel 2009, Names used: alpha-1,3 fucosyltransferase; FT3; FT6; FT7
Guo 2012, Names used: alpha1,3/4-fucosyltransferase VI; FUT6
Wang 2013, Names used: alpha(1,3/4)-FUT; alpha-1,3-fucosyltransferase; FUT4 (isoform); FUT7 (isoform)
Seelhorst 2014, Names used: alpha1,3-fucosyltransferase [Helicobacter pylori]; alpha1,3-fucosyltransferase IX [Homo sapiens]; FucT [Helicobacter pylori]; FucT IX [Homo sapiens]
Lunau 2013, Names used: alpha1,3-fucosyltransferase IX [Homo sapiens]; FucT [Helicobacter pylori]; FucT IX [Homo sapiens]
Wan 2013, Names used: alpha1,3 fucosyltransferase VII; FUT7
Brazil 2013, Names used: alpha3/4 fucosyltransferase 3; FUT3
Saeki 2013, Names used: alpha(1,3) fucosyltransferase; FT-IV; FT-VII
Huang 2015, Names used: sFUT5; sperm fucosyltransferase-5
Okada 2017, Protein: A0A292GKJ7, A0A292GLL9 (A0A292GKJ7: Fut13A; A0A292GLL9: Fut13B)
Okada 2017, Names used: Fut13